Pathway figure: UPR signaling pathway
Paper: Unfolded proteins and aggregates: The role of proteostasis in pseudoexfoliation pathology. Bushra Hayat, et al. Mol Vis. 2025;31(NA). PMC13007739, F4
Text mining of the figure suggests these Homo sapiens genes: ATF6, TRAF2, BIRC6, EIF2A, ATF4

Caption: Schematic representation of the UPR signaling pathway. The unfolded protein response (UPR) is activated by the accumulation of misfolded proteins in the endoplasmic reticulum (ER) and is mediated by three key branches: inositol-requiring enzyme 1 (IRE1), activated transcription factor 6 (ATF6), and Protein kinase RNA-like ER kinase (PERK), all regulated by glucose-regulated proteins 78/Binding protein (GRP78/BiP). Upon ER stress, GRP78 dissociates from these sensors, leading to their activation. PERK phosphorylates elongation factor 2α (eIF2α), temporarily halting global protein synthesis to reduce ER burden. IRE1 splices X-box binding protein 1 (XBP1) mRNA, producing a transcription factor that enhances protein folding and processing, while ATF6 translocate to the Golgi for cleavage into its active form, upregulating ER stress genes like GRP78. Anti-apoptotic factors, baculoviral inhibitor of apoptosis protein containing 6 (BIRC6) and HRD1 (Synoviolin) facilitate the degradation of pro-apoptotic proteins, promoting cell survival. However, prolonged ER stress leads to activation of JNK via IRE1 and PERK, triggering caspase-dependent apoptosis, while CCAAT-enhancer-binding homologous protein (CHOP) and CASPASE12 further contribute to cell death [81-85]. The cell organelles template was adapted from Biorender.com, Toronto, Canada
